Pathway figure: Testosterone, cardiomyopathies, and heart failure: a narrative review
Paper: Testosterone, cardiomyopathies, and heart failure: a narrative review. Rodica Diaconu, et al. Asian J Androl. 2021 Jul-Aug;23(4):348-356. PMC8269837, F1

Caption: The main actions of androgen in cardiomyocytes. (1) Genomic pathway: androgen freely passes through the membrane and binds cytoplasmic AR. Bound AR translocates to the nucleus, binds to a DNA response element on the promoter of an androgen-responsive gene, and stimulates transcription. (2) Nongenomic pathways: androgen interacts with a membrane-associated androgen receptor, leading to the activation of L-type calcium channels. This increase in intracellular calcium can lead to the activation of PKC and, via calmodulin, lead to the activation of the PKA and MAPK pathways. The initial influx of Ca2+ further stimulates the efflux of Ca2+ from the sarcoplasmic reticulum via ryanodine receptor type-2 channels. Ca2+ from these sources converges on the MAPK/ERK pathway, through which ERK subsequently translocates to the nucleus and interacts with transcriptional factors. (3) Testosterone induces cytoprotection by activating ATP-sensitive K+ channels in the cardiac mitochondrial inner membrane. T: testosterone; DHT: dihydrotestosterone; E: estradiol; AR: androgen receptor; ER: estrogen receptor; PKA: protein kinase A; PKC: protein kinase C; MAPK: mitogen-activated protein kinase; ERK: extracellular signal-regulated kinase.
